MNXR204782: reaction in the MetaNetX namespace

Reaction: NADH (MNXM10) + acetyl-CoA (MNXM1104266) + FADH2 (MNXM1105762) + 3 H(+) (MNXM1) + 3,6,9,12,15-Octadecapentenoyl Coenzyme A (MNXM744441) = FAD (MNXM1364149) + 5,8,11,14,17-eicosapentenoylcoa (MNXM1560292) + CoA (MNXM727276) + NAD(+) (MNXM8) + H2O (WATER)
Mass and charge balanced.

The same reaction in each source database:
- VMH FAOXC205C185m: Water + Nicotinamide adenine dinucleotide + Coenzyme A + Flavin adenine dinucleotide oxidized + 5,8,11,14,17-eicosapentenoylcoa => h + Nicotinamide adenine dinucleotide - reduced + Acetyl-CoA + Flavin adenine dinucleotide reduced + 3,6,9,12,15-octadecapentenoylcoa
